The Pseudopleuronectes americanus (flounder) Pleurocidin (Pleurocidin) Family (TC 1.C.62)
============================================================

Transporter Classification Database family. Class 1: Channels/Pores; subclass 1.C: Pore-Forming Toxins (Proteins and Peptides). Superfamily: Cecropin Superfamily.

Pleurocidin is an antibacterial peptide that forms ion channels in planar lipid bilayers. Its activity depends on the presence of small amounts of anionic phospholipids such as phosphatidyl serine. The channel, probably a toroidal pore, is not voltage dependent and displays only one unitary conductance. It is active against Gram-negative and Gram-positive bacteria and plays a role in host defense by forming pores that induce cell lysis. Pleurocidin is 25 aas long and is derived from a 60 or 68 aa precursor prepropolypeptide. At least three such precursors of similar but different amino acid sequence have been sequenced from P. americanus.

The Pleurocidin family is related to the Dermaseptin family of amphibian peptide (TC #1.C.52) toxins as well as the insect ceratotoxins (Bessin et al., 2004) and the insect cecropins (TC #1.C.17).

The transport reaction catalyzed by pleurocidin is:

small moleculesin small moleculesout.